A KEGG ortholog group

## Reactions catalysed
- 3-Ureidopropionate + H2O <=> beta-Alanine + CO2 + Ammonia (R00905)
- (R)-3-Ureidoisobutyrate + H2O <=> (R)-3-Amino-2-methylpropanoate + CO2 + Ammonia (R04666)
- alpha-Fluoro-beta-ureidopropionic acid + H2O <=> alpha-Fluoro-beta-alanine + CO2 + Ammonia (R08228)

## Pathways
- Pyrimidine metabolism (map00240)
- beta-Alanine metabolism (map00410)
- Pantothenate and CoA biosynthesis (map00770)
- Drug metabolism - other enzymes (map00983)
- Metabolic pathways (map01100)

## Modules
- Pyrimidine degradation, uracil => beta-alanine, thymine => 3-aminoisobutanoate (M00046)

## Diseases
- Beta-ureidopropionase deficiency (H00200)

## Functional classification
- Enzymes > 3. Hydrolases > 3.5  Acting on carbon-nitrogen bonds, other than peptide bonds > 3.5.1  In linear amides > 3.5.1.6  this ortholog

This ortholog is beta-ureidopropionase.
KEGG ortholog K01431
Symbol: UPB1, pydC
EC: 3.5.1.6

## Genes in model organisms
- Homo sapiens (human): UPB1
- Mus musculus (house mouse): Upb1
- Drosophila melanogaster (fruit fly): pyd3
- Caenorhabditis elegans (nematode): upb-1
- Arabidopsis thaliana (thale cress): BETA-UP
- Rattus norvegicus (rat): Upb1
- Danio rerio (zebrafish): upb1
- Oryza sativa japonica (Japanese rice): 4343249

## Cross-references
- COG: COG0388
- GO: 0003837

## References
- Kvalnes-Krick KL and Traut TW. Cloning, sequencing, and expression of a cDNA encoding beta-alanine synthase from rat liver. J Biol Chem 268:5686-93 (1993) PMID:8449931
- Kao CH and Hsu WH. A gene cluster involved in pyrimidine reductive catabolism from Brevibacillus agri NCHU1002. Biochem Biophys Res Commun 303:848-54 (2003) doi:10.1016/S0006-291X(03)00439-X
